1D-myo-inositol 1,2,3,5,6-pentakisphosphate(10-) (Homo sapiens): relations recorded in HumanCyc
The pairs below are inferred automatically from reactions and complexes. Any citations are for those, not for the pair itself.

1D-myo-inositol 1,2,3,5,6-pentakisphosphate(10-) is produced from myo-inositol hexakisphosphate(12-).